Relations of Homo sapiens LINC01475 in Comparative Toxicogenomics Database, through Pathway Commons

LINC01475 is affected by gold molecular entity [PMID 34973136].